Ortholog: MBT domain-containing protein 1
KEGG ortholog K26270
Symbol: MBTD1

[Functional classification]
  KEGG Orthology (KO) > Brite Hierarchies > Protein families: genetic information processing > Chromosome and associated proteins
  Chromosome and associated proteins > Eukaryotic type > Histone modification proteins > HAT complexes > NuA4 complex

[Genes in model organisms]
  Homo sapiens (human): MBTD1
  Mus musculus (house mouse): Mbtd1
  Rattus norvegicus (rat): Mbtd1
  Danio rerio (zebrafish): mbtd1

[Cross-references]
  GO: 0035064

[References]
  Jacquet K et al. The TIP60 Complex Regulates Bivalent Chromatin Recognition by 53BP1 through Direct H4K20me Binding and H2AK15 Acetylation. Mol Cell 62:409-421 (2016) PMID:27153538
